Organism: Arabidopsis thaliana

Receptors in cell-cell communication lists:
- HAI2: listed by PlantPhoneDB; from interactome2.0

Ligand: PAP29
Protein name: Probable inactive purple acid phosphatase 29